References for The 5-HT3 (Serotonin) Receptor Nanopore (SR-NP) Family (TC 1.D.137)
============================================================

Klesse, G., S.J. Tucker, and M.S.P. Sansom. (2020). Electric Field Induced Wetting of a Hydrophobic Gate in a Model Nanopore Based on the 5-HT Receptor Channel. ACS Nano. [Epub: Ahead of Print]